MNXR116181: R129-RXN.c

Reaction: adenosine 5'-phosphosulfate + H(+) + glutathione = S-sulfoglutathione + AMP
Mass and charge balanced.
Compounds:
- adenosine 5'-phosphosulfate (MNXM1103086; chebi:58243), C10H12N5O10PS, charge -2, SMILES NC1=NC=NC2=C1N=CN2[C@@H]1O[C@H](COP(=O)([O-])OS(=O)(=O)[O-])[C@@H](O)[C@H]1O
- H(+) (MNXM1; mnx:PROTON), H, charge 1, SMILES [H+]
- glutathione (MNXM490899; chebi:57925), C10H16N3O6S, charge -1, SMILES [NH3+][C@@H](CCC(=O)N[C@@H](CS)C(=O)NCC(=O)[O-])C(=O)[O-]
- S-sulfoglutathione (MNXM11701; chebi:195386), C10H17N3O9S2, charge 0, SMILES N[C@@H](CCC(=O)N[C@@H](CSS(=O)(=O)O)C(=O)NCC(=O)O)C(=O)O
- AMP (MNXM728294; chebi:456215), C10H12N5O7P, charge -2, SMILES NC1=NC=NC2=C1N=CN2[C@@H]1O[C@H](COP(=O)([O-])[O-])[C@@H](O)[C@H]1O
EC numbers: 2.8.2

The same reaction in each source database:
- MetaCyc R129-RXN: adenosine 5'-phosphosulfate + glutathione = H+ + AMP + S-sulfoglutathione
- ModelSEED rxn20666 (R129-RXN.c): GSH + APS = AMP + H+ + glutathione-sulfite
